MNXR192166: 3alpha,7alpha-dihydroxy-5beta-cholestan-26-al:NAD+ oxidoreductase

Reaction: NADH (MNXM10) + 3alpha,7alpha-Dihydroxy-5beta-cholestanate (MNXM1107210) + H(+) (MNXM1) = (25R)-3alpha,7alpha-dihydroxy-5beta-cholestan-26-al (MNXM1174) + NAD(+) (MNXM8) + H2O (WATER)
Mass and charge balanced.
EC numbers: 1.2.1.3 (aldehyde dehydrogenase (NAD(+)))

The same reaction in each source database:
- KEGG R04506 (3alpha,7alpha-dihydroxy-5beta-cholestan-26-al:NAD+ oxidoreductase): 3alpha,7alpha-Dihydroxy-5beta-cholestan-26-al + NAD+ + H2O <=> 3alpha,7alpha-Dihydroxy-5beta-cholestanate + NADH + H+
